# Asparagine biosynthesis (PW000813)

Organism: Escherichia coli K-12 MG1655
Source: ECMDB

## Reactions of these enzymes among the pathway's metabolites
1. L-Aspartic acid + Adenosine triphosphate + Ammonium => L-Asparagine + Adenosine monophosphate + Pyrophosphate + Hydrogen ion; enzyme: Asparagine synthetase B [glutamine-hydrolyzing] (asnB), Aspartate--ammonia ligase (asnA)
2. L-Asparagine + Water => L-Aspartic acid + Ammonium; enzyme: Isoaspartyl peptidase (iaaA), L-asparaginase 1 (ansA), L-asparaginase 2 (ansB)

## Proteins
Asparagine synthetase B [glutamine-hydrolyzing] (asnB, b0674, P22106); Aspartate aminotransferase (aspC, b0928, P00509); Aspartate--ammonia ligase (asnA, b3744, P00963); Isoaspartyl peptidase (iaaA, b0828, P37595); L-asparaginase 1 (ansA, b1767, P0A962); L-asparaginase 2 (ansB, b2957, P00805)

## Metabolites
Adenosine monophosphate; Adenosine triphosphate; Ammonium; Hydrogen ion; L-Asparagine; L-Aspartic acid; L-Glutamate; L-Glutamine; Oxalacetic acid; Oxoglutaric acid; Pyrophosphate; Water